Possible Homo sapiens genes, matched automatically to the figure's text: BMP8A, BMP10, GDF3, BMP2, GDF6, GDF2, RGMA, BMP15, GDF5, BMP1, GDF7, CUX1, BMP8B, BMP6, BMP5, BMP3, BMP4, GDF1, BMP7

Caption: A. A schematic of the neogenin protein, which has four immunoglobulin (IG) repeats and six fibronectin type III (FNIII) repeats located in the extracellular domain, a transmembrane (TM) domain, and three conserved P1, P2 and P3 motifs located in the intracellular domain. B. A model based on one proposed by on how RGM and neogenin modulate BMP signaling. RGM and neogenin may form a super complex with the ligand and receptors of the BMP pathway in lipid raft membrane microdomains to mediate signaling. However, many questions remain as to how neogenin may modulate BMP signaling, which include, but are not limited to those marked by the question marks. For example, does neogenin play a role in the processing of RGM? What other proteins interact with neogenin? What is the role of the intracellular domain of neogenin in BMP signaling? See text for more discussions.
Paper: Repulsive Guidance Molecules (RGMs) and Neogenin in Bone Morphogenetic Protein (BMP) signaling. Chenxi Tian, et al. Mol Reprod Dev. ;80(9):700-717. PMC4440832, F2
Pathway figure: Repulsive Guidance Molecules (RGMs) and Neogenin in Bone Morphogenetic Protein (BMP) signaling
